3 reactions in ModelSEED biochemistry, ordered through shared intermediates.

1. rxn40819 | unnamed reaction | NADPH + O2 + H+ + 4-acetylbenzenesulfonate => H2O + NADP + 4-acetyloxybenzenesulfonic acid
2. rxn43056 | unnamed reaction | H2O + 4-acetyloxybenzenesulfonic acid => Acetate + H+ + Phenolsulfonic acid | dG'0 -13.5 +/- 0.8 kcal/mol (eQuilibrator)
3. rxn46680 | unnamed reaction | 4-acetylbenzenesulfonate => 3-(4-sulfophenyl)butanoate

The MetaCyc pathway above is 3-(4-sulfophenyl)butanoate degradation.
Classes: Sulfoaromatic Compound Degradation; Aromatic Compound Degradation; Degradation/Utilization/Assimilation